O-Methylptelefolonium
KEGG compound C10732

## Properties
Formula: C18H22NO4
Exact mass: 316.1549
Mol weight: 316.37

## Classification
Phytochemical compounds > Alkaloids > Alkaloids derived from tryptophan and anthranilic acid > Quinoline alkaloids

## Cross-references
CAS: 52768-97-5
PubChem: 12915
ChEBI: 7687
KNApSAcK: C00002190
J-GLOBAL: J2.775.707C
